A compound

## Properties
Formula: C3H2ClF5O
Exact mass: 183.9714
Mol weight: 184.49

The compound described above: Isoflurane
KEGG compound C07518

## Comment
Same as: D00545

## Cross-references
CAS: 26675-46-7
PubChem: 9721
ChEBI: 6015
J-GLOBAL: J2.770G
